Caption: Pathway for relapsed/refractory DLBCL.ASCT, autologous stem cell transplantation; CAR-T, chimeric antigen receptors-T cells; CR, complete response; CT, cell transplantation; DLBCL, diffuse large B-cell lymphoma; PET, positron emmission tomography; R-B-pola, rituximab, Bendamustine, polatuzumab vedotin; R-DHAP, rituximab, dexamethasone, cytarabine, cisplatin; R-ICE, rituximab, ifosfamide, carboplatin, etoposide; VGPR, very good partial response.
Paper: Integration of cell therapies and bispecific antibodies into the treatment pathway of relapsed diffuse large B-cell lymphoma. Alexandros Rampotas, et al. Ther Adv Hematol. 2021;12:20406207211053120. PMC8558790, F1
Pathway figure: Integration of cell therapies and bispecific antibodies into the treatment pathway of relapsed diffuse large B-cell lymphoma
